Organism: Pseudomonas aeruginosa PAO1
Location: Cytoplasmic Membrane
General function: type IV pilus-dependent motility, type IV pilus biogenesis, type IV pilus biogenesis, type IV pilus biogenesis, type IV pilus biogenesis, type IV pilus biogenesis, type IV pilus-dependent motility, type IV pilus-dependent motility, type IV pilus-dependent motility

## Gene Ontology
Component: type IV pilus
Process: type IV pilus-dependent motility; type IV pilus biogenesis; type IV pilus biogenesis; type IV pilus biogenesis; type IV pilus biogenesis; type IV pilus biogenesis; type IV pilus-dependent motility; type IV pilus-dependent motility; type IV pilus-dependent motility

Protein: type 4 fimbrial biogenesis protein PilO (pilO, PA5042)